Possible Homo sapiens genes, matched automatically to the figure's text: TKT, PAPA5, DLAT, FAS, TGS1

Caption: A schematic representation of the metabolic pathways of M. tuberculosis interrogated by qPCR is shown. In each pathway, gene names and/or Rv numbering () are indicated. Key intermediates and storage compounds are shown in bold. Abbreviations: PEP, phosphoenolpyruvate; DHAP, dihydroxyacetone phosphate, TAG, triacylglycerol. Fatty acid β-oxidation: fadE5 (Rv0244c) and fadE23 (Rv3140), acyl-CoA dehydrogenase; fadA4 (Rv1323), acyl-CoA acetyltransferase; fadB (Rv0860), fatty acid oxidation protein. Glycolysis: ppgK (Rv2702), glucokinase; pfkA (Rv3110c) and pfkB (Rv2029c), phosphofructose kinase; gap (Rv1436), glyceraldehyde 3-P dehydrogenase; pykA (Rv1617), pyruvate kinase; dlaT (Rv2215) and lpdC (Rv0462), E2 and E3 components of pyruvate dehydrogenase. PPP: devB (Rv1445), 6-phosphogluconolactonase; zwf1 (Rv1121) and zwf2 (Rv1447c), glucose 6-P 1-dehydrogenase; tkt (Rv1449c), transketolase. TCA cycle: citA (Rv0889c), citrate synthase II; gltA2 (Rv0896), citrate synthase I; acn (Rv1475), aconitase; icd1 (Rv3339c) and icld2 (Rv0066c), isocitrate dehydrogenase; kgd (Rv1248c), α-ketoglutarate decarboxylase; sdhA (Rv3318), flavoprotein of succinate dehydrogenase; sdhC (Rv3316), cytochrome B-556 of succinate dehydrogenase; mdh (Rv1240), malate dehydrogenase. Glyoxylate shunt: icl (Rv0467), isocitrate lyase; glcB (Rv1837c), malate synthase. Methylcitrate cycle and methylmalonyl pathway: prpDC (Rv1130–1131), methylcitrate dehydratase and methylcitrate synthase, respectively; mutAB (Rv1942–1943), methylmalonyl-CoA mutase, small and large subunit. Gluconeogenesis: mez (Rv2332), malic enzyme; pckA (Rv0211), PEP carboxykinase; glpX (Rv1099c), fructose 1,6-bisphosphatase. Glutamate and glutamine synthesis: gltB (Rv3859), glutamate synthase (large subunit); glnA1 (Rv2220), glutamine synthetase; gdh (Rv2476c), glutamate dehydrogenase. TAG synthesis: plsB2 (Rv2482c), glycerol 3-P acyltransferase; Rv2182c, 1-acylglycerol 3-P O-acyltransferase; tgs1 (Rv3130c), TAG synthase; Rv3734c and Rv3371, TAG synthase. Mycolic acid synthesis: fas (Rv2524c), fatty acid synthase; fabH (Rv0533c), β-ketoacyl-AcpM synthase III; kasA (Rv2245), β-ketoacyl-AcpM synthase; fabG1 (Rv1483), β-ketoacyl-AcpM reductase. Multimethyl-branched lipid synthesis: accD5 (Rv 3280), PropCoA carboxylase β chain 5; mas (Rv2940), mycocerosic acid synthase; fadD26 (Rv2930), fatty-acid-CoA ligase; fadD28 (Rv2941), fatty-acid-CoA synthetase; papA5 (Rv2939), conserved polyketide synthase; pks2 (rv3825c), conserved polyketide synthase.
Paper: Carbon flux rerouting during Mycobacterium tuberculosis growth arrest. Lanbo Shi, et al. Mol Microbiol. ;78(5):1199-1215. PMC3072047, F1
Pathway figure: Carbon flux rerouting during Mycobacterium tuberculosis growth arrest
